# N-Heptanoylhomoserine lactone
KEGG compound C11844

[Properties]
  Formula: C11H19NO3
  Exact mass: 213.1365
  Mol weight: 213.27

[Pathways]
  Quorum sensing (map02024)

[Classification]
  Lipids > FA  Fatty acyls > FA08 Fatty amides > FA0803 Fatty acyl homoserine lactones

[Cross-references]
  PubChem: 14006
  ChEBI: 29644
  LIPIDMAPS: LMFA08030006
  NIKKAJI: J1.358.125H
